Organism: Human parainfluenza 3 virus (strain AUS/124854/74)
EC: 3.2.1.18
Specific function: Attaches the virus to sialic acid-containing cell receptors and thereby initiating infection. Binding of HN protein to the receptor induces a conformational change that allows the F protein to trigger virion/cell membranes fusion (By similarity).Neuraminidase activity ensures the efficient spread of the virus by dissociating the mature virions from the neuraminic acid containing glycoproteins.
Domains: HN (PF00423)

Gene Ontology
Biological process: viral entry into host cell; virion attachment to host cell
Cellular component: integral to membrane; viral envelope; host cell plasma membrane; virion membrane
Molecular function: exo-alpha-(2->3)-sialidase activity; exo-alpha-(2->6)-sialidase activity; exo-alpha-(2->8)-sialidase activity; host cell surface receptor binding

References
PMID 2827373

Protein: Hemagglutinin-neuraminidase (gene HN, UniProt P12561, HMDBP14255)